MNXR176521: (13E)-labda-7,13-dien-15-ol synthase

Reaction: (2Z,6E,10E)-geranylgeranyl diphosphate (MNXM1102546) + H2O (WATER) = diphosphate (MNXM11) + (13E)-labda-7,13-dien-15-ol (MNXM3388)
Mass and charge balanced.
EC numbers: 3.1.7.10 ((13E)-labda-7,13-dien-15-ol synthase)

The same reaction in each source database:
- ModelSEED rxn23232 ((13E)-labda-7,13-dien-15-ol synthase; RXN-12892.c): H2O + trans,trans,cis-Geranylgeranyl diphosphate = PPi + H+ + (13E)-Labda-7,13-dien-15-ol
